EC 2.7.11.20: elongation factor 2 kinase (BRENDA) (part 2 of 4)

Hong-Brown, L.Q.; Brown, C.R.; Huber, D.S.; Lang, C.H. Lopinavir impairs protein synthesis and induces eEF2 phosphorylation via the activation of AMP-activated protein kinase (2008), J. Cell. Biochem., 105, 814-823.
Organisms: Mus musculus
Natural substrates and products: ATP + [eukaryotic translation elongation factor 2] -> ADP + [eukaryotic translation elongation factor 2] phosphate (inhibition of eEF2 phosphorylation leads to increased activity of its upstream regulators AMP-activated protein kinase, AMPK, and eEF2 kinase, eEF2K, regulation, overview); rottlerin suppresses eEF2K, but not eEF2 phosphorylation in myocytes
Substrates and products: ATP + [eukaryotic translation elongation factor 2] -> ADP + [eukaryotic translation elongation factor 2] phosphate (i.e. eEF2, both AMP-activated protein kinase, AMPK, and eEF2 kinase, eEF2K, phosphorylate eEF2, thus two distinct paths lead to eEF2 phosphorylation, overview)
Cofactors: ATP
Metals and ions: Ca2+ (required); Mg2+ (required)
Activators (+): Calmodulin (required); inhibition of eEF2 phosphorylation leads to increased activity of its upstream regulators AMP-activated protein kinase and eEF2 kinase, overview
Inhibitors (-): compound C (AMPK inhibitor compound C blocks eEF2K and eEF2 phosphorylation); lopinavir (i.e. LPV, increases the phosphorylation of eEF2 kinase on Ser366 reducing its activity, LPV affects eEF2 activity via an AMPK-eEF2K dependent pathway, overview); rottlerin suppresses eEF2K, but not eEF2 phosphorylation in myocytes
Source tissue: C2C12 cell (murine myoblasts); myocyte
Post-translational modification: phosphoprotein (phosphorylation of eEF2K can either inhibit or enhance the activity of its downstream substrate, depending on the site of phosphorylation and the type of stimul, lopinavir increases the phosphorylation of eEF2 kinase on Ser366 reducing its activity, LPV affects eEF2 activity via an AMPK-eEF2K dependent pathway, overview)
Temperature optimum: 30 °C (assay at)
Names used: eEF2 kinase; eEF2K

Ayada, K.; Yokota, K.; Kawahara, Y.; Yamamoto, Y.; Hirai, K.; Inaba, T.; Kita, M.; Okada, H.; Yamamoto, K.; Oguma, K. Immune reactions against elongation factor 2 kinase: specific pathogenesis of gastric ulcer from Helicobacter pylori infection (2009), Clin. Dev. Immunol., 2009, 850623.
Organisms: Homo sapiens
Protein: EEF2K (O00418)
Natural substrates and products: ATP + [elongation factor 2] -> ADP + [elongation factor 2] phosphate
Expression: up-regulated (over-expressed by a stressful, heat-stressed, environment, Helicobacter pylori infection enhances the EF-2K expression in HGC-27 cells as much as heat stress do)
Source tissue: HGC-27 cell (gastric epithelial cell)
Molecular weight: 90000 Da (extracted from gastric epithelial cells, determined by SDS-PAGE and Western blot analysis); 100000 Da (recombinant protein, determined by SDS-PAGE)
Cloning: using an EasyXpress Linear Template kit
Purification: with a nickel column by affinity chromatography
Names used: EF-2K; elongation factor 2 kinase

Rose, A.J.; Alsted, T.J.; Jensen, T.E.; Kobber?, J.B.; Maarbjerg, S.J.; Jensen, J.; Richter, E.A. A Ca(2+)-calmodulin-eEF2K-eEF2 signalling cascade, but not AMPK, contributes to the suppression of skeletal muscle protein synthesis during contractions (2009), J. Physiol., 587, 1547-1563.
Organisms: Rattus norvegicus
Protein: male Sprague-Dawley rat
Natural substrates and products: ATP + [elongation factor 2] -> ADP + [elongation factor 2] phosphate
Cofactors: ATP
Metals and ions: Ca2+ (activates)
Inhibitors (-): 1-benzyl-3-cetyl-2-methylimidazolium iodide (NH125); 2-((3,5-di-tert-butyl-4-hydroxyphenyl)-methylene)-4-cyclopentene-1,3-dione (TX-1123)
Source tissue: skeletal muscle
pH range: 6.8-7.2
Temperature optimum: 30 °C (activity assay)
Names used: eEF2 kinase; eEF2K; eukaryotic elongation factor 2 kinase

Bunpo, P.; Cundiff, J.K.; Reinert, R.B.; Wek, R.C.; Aldrich, C.J.; Anthony, T.G. The eIF2 kinase GCN2 is essential for the murine immune system to adapt to amino acid deprivation by asparaginase (2010), J. Nutr., 140, 2020-2027.
Organisms: Mus musculus
Function: malfunction (loss of GCN2 enhances immunosuppression by asparaginase); physiological function (the eIF2 kinase GCN2 is essential for the murine immune system to adapt to amino acid deprivation by asparaginase)
Names used: GCN2; general control nonderepressible 2 kinase

Huber-Keener, K.J.; Evans, B.R.; Ren, X.; Cheng, Y.; Zhang, Y.; Hait, W.N.; Yang, J.M. Phosphorylation of elongation factor-2 kinase differentially regulates the enzymes stability under stress conditions (2012), Biochem. Biophys. Res. Commun., 424, 308-314.
Organisms: Homo sapiens
Natural substrates and products: ATP + [elongation factor 2] -> ADP + [elongation factor 2] phosphate
Metals and ions: Ca2+ (Ca2+/calmodulin-dependent enzyme)
Source tissue: glioma cell line (T98G and LN299)
Post-translational modification: phosphoprotein (phosphorylation of the enzyme differentially affects the turnover of the enzyme under both normal and stress conditions. Phosphorylation control of the enzyme is a complex process, with a variety of signaling pathways converging on eEF-2K. The mTOR pathway deactivates the enzyme by phosphorylating the enzyme at Ser78 and Ser366, while the AMPK pathway activates eEF-2K through phosphorylation at Ser398 during cellular stress)
Variants: S398A (phosphorylation-defective mutant, mutation results in an increased stability under normal culture conditions, t1/2 is above 24 h); S78A/S366A (phosphorylation-defective mutant, mutation results in an increased stability under normal culture conditions, t1/2 is above 24 h)
Names used: EEF-2K; elongation factor-2 kinase

Pigott, C.R.; Mikolajek, H.; Moore, C.E.; Finn, S.J.; Phippen, C.W.; Werner, J.M.; Proud, C.G. Insights into the regulation of eukaryotic elongation factor 2 kinase and the interplay between its domains (2012), Biochem. J., 442, 105-118.
Organisms: Homo sapiens
Substrates and products: ATP + RKKFGESEKTKTKEFL -> ADP + ?; ATP + [elongation factor 2] -> ADP + [elongation factor 2] phosphate (the calmodulin-binding/alpha-kinase domain of the enzyme itself possesses autokinase activity, but is unable to phosphorylate substrates in trans. The phosphorylation of substrates in trans requires the SEL1-like domains of eEF2K)
Metals and ions: Ca2+ (Ca2+/calmodulin-dependent enzyme. Ca2+/calmodulin enhance the ability of the enzyme to bind to ATP)
Variants: C314A (complete loss of activity); C318A (complete loss of activity); D274A (loss of ability to bind ATP); H213A (complete loss of activity); H260A (complete loss of activity); K170M (complete loss of activity, loss of ability to bind ATP); K170R (complete loss of activity, loss of ability to bind ATP)
pH optimum: 7 (assay at)
Temperature optimum: 30 °C (assay at)
Cloning: expression in Escherichia coli

Pyr Dit Ruys, S.; Wang, X.; Smith, E.M.; Herinckx, G.; Hussain, N.; Rider, M.H.; Vertommen, D.; Proud, C.G. Identification of autophosphorylation sites in eukaryotic elongation factor-2 kinase (2012), Biochem. J., 442, 681-692.
Organisms: Homo sapiens
Substrates and products: ATP + RKKFGESEKTKTKEFL -> ADP + ?; ATP + [elongation factor 2] -> ADP + [elongation factor 2] phosphate (Thr348, and presumably its autophosphorylation, are critical for the ability of the enzyme to phosphorylate substrates in trans)
Metals and ions: Ca2+ (Ca2+/calmodulin-dependent enzyme)
Post-translational modification: phosphoprotein (phosphorylation sites: Ser61, Ser66, Ser78, Ser366, Ser445, Ser474, Ser491, Thr348, Thr353. The autophosphorylation sites Thr348, Thr353, Ser366 and Ser445 are are highly conserved among vertebrate elongation factor 2 kinases. None of the sites lies in the catalytic domain. Ser366 is phosphorylated not only autocatalytically but also in trans by other kinases. Thr348 appears to be constitutively autophosphorylated in vitro. Thr348, and presumably its autophosphorylation, are critical for the ability of the enzyme to phosphorylate substrates in trans)
Variants: S366A (activity with RKKFGESEKTKTKEFL is decreased approximately 90% compared to wild-type activity after preincubation for 60 min with MgATP2-); S78A (activity with RKKFGESEKTKTKEFL is decreased approximately 50% compared to wild-type activity after preincubation for 60 min with MgATP2-); T348A (activity with RKKFGESEKTKTKEFL is decreased approximately 90% compared to wild-type activity after preincubation for 60 min with MgATP2-. The mutant enzyme phosphorylates purified elongation factor 2 poorly compared with wild-type); T348D (the mutant enzyme phosphorylates purified elongation factor 2 poorly compared with wild-type); T348E (the mutant enzyme phosphorylates purified elongation factor 2 poorly compared with wild-type)
Cloning: expression as a GST (glutathione transferase)-fusion protein in Escherichia coli
Names used: eEF2K

Devkota, A.K.; Tavares, C.D.; Warthaka, M.; Abramczyk, O.; Marshall, K.D.; Kaoud, T.S.; Gorgulu, K.; Ozpolat, B.; Dalby, K.N. Investigating the kinetic mechanism of inhibition of elongation factor 2 kinase by NH125: evidence of a common in vitro artifact (2012), Biochemistry, 51, 2100-2112.
Organisms: Homo sapiens
Substrates and products: ATP + [elongation factor 2] -> ADP + [elongation factor 2] phosphate
Inhibitors (-): 1-benzyl-3-cetyl-2-methylimidazolium iodide (i.e. NH125, inhibits in vitro, but is not a cellular inhibitor elongation factor 2 kinase)
IC50: 0.00006 mM for 1-benzyl-3-cetyl-2-methylimidazolium iodide (pH 7.5, 30°C)
Source tissue: A-549 cell; breast cancer cell; HEK-293T cell; MDA-MB-231 cell
pH optimum: 7.5 (assay at)
Temperature optimum: 30 °C (assay at)
Names used: EEF-2K

Tavares, C.D.; OBrien, J.P.; Abramczyk, O.; Devkota, A.K.; Shores, K.S.; Ferguson, S.B.; Kaoud, T.S.; Warthaka, M.; Marshall, K.D.; Keller, K.M.; Zhang, Y.; Brodbelt, J.S.; Ozpolat, B.; Dalby, K.N. Calcium/calmodulin stimulates the autophosphorylation of elongation factor 2 kinase on Thr-348 and Ser-500 to regulate its activity and calcium dependence (2012), Biochemistry, 51, 2232-2245.
Organisms: Homo sapiens
Protein: EEF2K (O00418)
Substrates and products: ATP + acetyl-RKKYKFNEDTERRRFL-amide -> ADP + acetyl-RKKYKFNED(phospho)TERRRFL-amide; ATP + [elongation factor 2] -> ADP + [elongation factor 2] phosphate
Metals and ions: Ca2+ (Ca2+/calmodulin stimulates the autophosphorylation of elongation factor 2 kinase on Thr348 and Ser500 to regulate its activity and calcium dependence. Half-maximal activity at 140 nM Ca2+. Maximal activity 0.003 mM Ca2+)
Activators (+): Calmodulin (Ca2+/calmodulin stimulates the autophosphorylation of elongation factor 2 kinase on Thr348 and Ser500 to regulate its activity and calcium dependence. At a calmodulin concentration of 0.002 mM, the enzyme exhibits significant activity)
Post-translational modification: phosphoprotein (upon incubation with Ca2+ and calmodulin, the enzyme undergoes rapid autophosphorylation. Identification of five major autophosphorylation sites: Thr348, Thr353, Ser445, Ser474, and Ser500. Phosphorylation of Thr348 is required for substrate phosphorylation, but not selfphosphorylation)
Variants: S445A (no difference in activity compared to wild-type enzyme with respect to the ability to phosphorylate a peptide substrate); S445D (no difference in activity compared to wild-type enzyme with respect to the ability to phosphorylate a peptide substrate); S474A (no difference in activity compared to wild-type enzyme with respect to the ability to phosphorylate a peptide substrate); S474D (no difference in activity compared to wild-type enzyme with respect to the ability to phosphorylate a peptide substrate); S500A (no difference in activity compared to wild-type enzyme with respect to the ability to phosphorylate a peptide substrate); S500D (no difference in activity compared to wild-type enzyme with respect to the ability to phosphorylate a peptide substrate. The mutation renders the enzyme Ca2+-independent); T348A (about 95% loss of the kinase activity); T348D (about 93% loss of the kinase activity); T353A (no difference in activity compared to wild-type enzyme with respect to the ability to phosphorylate a peptide substrate); T353D (no difference in activity compared to wild-type enzyme with respect to the ability to phosphorylate a peptide substrate)
pH optimum: 7.5 (assay at)
Temperature optimum: 30 °C (assay at)
Names used: EEF-2K

Cheng, Y.; Ren, X.; Zhang, Y.; Patel, R.; Sharma, A.; Wu, H.; Robertson, G.P.; Yan, L.; Rubin, E.; Yang, J.M. eEF-2 kinase dictates cross-talk between autophagy and apoptosis induced by Akt Inhibition, thereby modulating cytotoxicity of novel Akt inhibitor MK-2206 (2011), Cancer Res., 71, 2654-2663.
Organisms: Homo sapiens
Source tissue: glioblastoma cell line (T98G and LN-229)
Application: medicine (suppressing autophagy and augmenting apoptosis via inhibition of eEF-2 kinase can modulate sensitivity of tumor cells to Akt inhibition, and suggest that eEF-2 kinase may be utilized as an effective target for reinforcing the anti-tumor efficacy of Akt inhibitors such as MK-2206)

Weatherill, D.B.; McCamphill, P.K.; Pethoukov, E.; Dunn, T.W.; Fan, X.; Sossin, W.S. Compartment-specific, differential regulation of eukaryotic elongation factor 2 and its kinase within Aplysia sensory neurons (2011), J. Neurochem., 117, 841-855.
Organisms: Aplysia californica
Protein: F8S834
Source tissue: sensory cell (the enzyme is differentially regulated in separate compartments)
Post-translational modification: phosphoprotein
Variants: S454A (neurons injected with mutant enzyme S454A shows significantly more phosphorylation of elongation factor 2 than do neurons injected with wild-type enzyme)
Names used: eEF2K

Gentz, S.H.; Bertollo, C.M.; Souza-Fagundes, E.M.; da Silva, A.M. Implication of eIF2alpha kinase GCN2 in induction of apoptosis and endoplasmic reticulum stress-responsive genes by sodium salicylate (2013), J. Pharm. Pharmacol., 65, 430-440.
Organisms: Mus musculus
Function: physiological function (the enzyme is implicated in induction of apoptosis and endoplasmic reticulum stress-responsive genes by sodium salicylate)
Source tissue: embryonic fibroblast
Names used: eIF2alpha kinase; GCN2

Arriazu, E.; Ruiz de Galarreta, M.; Lopez-Zabalza, M.J.; Leung, T.M.; Nieto, N.; Iraburu, M.J. GCN2 kinase is a key regulator of fibrogenesis and acute and chronic liver injury induced by carbon tetrachloride in mice (2013), Lab. Invest., 93, 303-310.
Organisms: Homo sapiens, Mus musculus
Activators (+): activated by incubation with histidine-free medium [Homo sapiens]
Function: malfunction (in vivo studies with Gcn2 knockout mice show increased susceptibility to both acute or chronic liver damage induced by CCl4, as shown by higher alanine aminotransferase and aspartate aminotransferase activities, increased necrosis and higher inflammatory infiltrates compared with wild-type mice. Chronic CCl4 treatment increases deposition of interstitial collagen type I. Col1a1 and col1a2 mRNA levels also increase in CCl4-treated Gcn2-/- mice compared with wild-type mice) [Mus musculus]; physiological function (the enzyme has a key role in collagen type I production by hepatic stellate cells) [Homo sapiens]; physiological function (the enzyme is a key regulator of the fibrogenic response to liver injury) [Mus musculus]
Source tissue: hepatic stellate cell [Homo sapiens]
Post-translational modification: phosphoprotein (phosphorylated GCN2 is the active form of the enzyme) [Homo sapiens]
Names used: GCN2 [Mus musculus, Homo sapiens]

Byrne, E.H.; Prosser, I.; Muttucumaru, N.; Curtis, T.Y.; Wingler, A.; Powers, S.; Halford, N.G. Overexpression of GCN2-type protein kinase in wheat has profound effects on free amino acid concentration and gene expression (2012), Plant Biotechnol. J., 10, 328-340.
Organisms: Triticum aestivum
Natural substrates and products: ATP + [elongation factor 2] -> ADP + [elongation factor 2] phosphate (the phosphorylation of the alpha subunit of eukaryotic translation initiation factor 2 is a key point of regulation of protein synthesis and amino acid homoeostasis in eukaryotes)
Substrates and products: ATP + [elongation factor 2] -> ADP + [elongation factor 2] phosphate
Function: physiological function (the enzyme plays an important role in the regulation of genes encoding enzymes of amino acid biosynthesis in wheat. The enzyme is implicated in sulfur signalling)
Cloning: overexpression in transgenic wheat results in significant decreases in total free amino acid concentration in the grain, with free asparagine concentration in particular being much lower than in controls
Application: agriculture (manipulation of TaGCN2 gene expression can be used to reduce free asparagine accumulation in wheat grain and the risk of acrylamide formation in wheat products)
Names used: TaGCN2

Abramczyk, O.; Tavares, C.D.; Devkota, A.K.; Ryazanov, A.G.; Turk, B.E.; Riggs, A.F.; Ozpolat, B.; Dalby, K.N. Purification and characterization of tagless recombinant human elongation factor 2 kinase (eEF-2K) expressed in Escherichia coli (2011), Protein Expr. Purif., 79, 237-244.
Organisms: Homo sapiens
Protein: EEF2K (O00418)
Natural substrates and products: ATP + [elongation factor 2] -> ADP + [elongation factor 2] phosphate
Substrates and products: ATP + [elongation factor 2] -> ADP + [elongation factor 2] phosphate (the recombinant human enzyme is able to phosphorylate wheat germ elongation factor 2 with kinetic parameters comparable to the mammalian enzyme)
Specific activity: 0.536 µmol/min/mg (30°C, pH 7.5)
Subunits: x * 95000, SDS-PAGE; x * 82000, light scattering analysis, calculated from sequence
Molecular weight: 82000 Da (x * 82000, light scattering analysis, calculated from sequence); 95000 Da (x * 95000, SDS-PAGE); 160000 Da (gel filtration)
Cloning: expression in Escherichia coli
Names used: EEF-2K

He, H.; Singh, I.; Wek, S.; Dey, S.; Baird, T.; Wek, R.; Georgiadis, M. Crystal structures of GCN2 protein kinase C-terminal domains suggest regulatory differences in yeast and mammals (2014), J. Biol. Chem., 289, 15023-15034.
Organisms: Mus musculus, Saccharomyces cerevisiae
Protein: Eif2ak4 (Q9QZ05) [Mus musculus]; GCN2 (P15442) [Saccharomyces cerevisiae]
Natural substrates and products: ATP + [eukaryotic translation initiation factor 2] -> ADP + [eukaryotic translation initiation factor 2]phosphate [Mus musculus, Saccharomyces cerevisiae]
Function: physiological function (in response to amino acid starvation, GCN2 phosphorylation of eukaryotic initiation factor 2 leads to repression of general translation and initiation of gene reprogramming that facilitates adaptation to nutrient stress) [Mus musculus, Saccharomyces cerevisiae]
Subunits: homodimer (x-ray crystallography) [Mus musculus, Saccharomyces cerevisiae]
Crystal structure: hanging drop vapor diffusion method, using 0.1 M Bis-Tris (pH 5.5) and 21-28% (w/v) polyethylene glycol 2000 [Mus musculus, Saccharomyces cerevisiae]
Cloning: expressed in Escherichia coli Rosetta (DE3) cells [Mus musculus, Saccharomyces cerevisiae]
Purification: Ni-NTA column chromatography and Superdex 75 gel filtration [Mus musculus, Saccharomyces cerevisiae]
Names used: GCN2 [Mus musculus, Saccharomyces cerevisiae]

Kenney, J.W.; Moore, C.E.; Wang, X.; Proud, C.G. Eukaryotic elongation factor 2 kinase, an unusual enzyme with multiple roles (2014), Adv. Biol. Regul., 55, 15-27.
Organisms: Homo sapiens, Mus musculus
Protein: Eef2k (O08796) [Mus musculus]
Natural substrates and products: ATP + [elongation factor 2] -> ADP + [elongation factor 2] phosphate [Homo sapiens, Mus musculus]
Substrates and products: the enzyme performs autophosphorylation [Mus musculus]
Cofactors: ATP [Homo sapiens, Mus musculus]
Metals and ions: Ca2+ (required) [Homo sapiens, Mus musculus]; Mg2+ (required) [Homo sapiens, Mus musculus]
Activators (+): Calmodulin (required) [Homo sapiens, Mus musculus]; AMP-activated protein kinase, AMPK, a major sensor of (low) cellular energy status stimulates the activity of eEF2K via phosphorylation of Ser500 [Homo sapiens]
Inhibitors (-): 7-amino-1-cyclopropyl-3-ethyl-1,2,3,4-tetrahydro-2,4-dioxo-pyrido[2,3-d]pyrimidine-6-carboxamide (inhibits eEF2 phosphorylation in cells as well as in vitro) [Mus musculus]; 7-amino-1-cyclopropyl-3-ethyl-2,4-dioxo-1,2,3,4-tetrahydropyrido[2,3-d]pyrimidine-6-carboxamide (inhibits eEF2 phosphorylation in cells as well as in vitro) [Homo sapiens]; eEF2K activity is also regulated by phosphorylation. Ser366 is phosphorylated by S6 kinases, enzymes which are phosphorylated and activated by mTORC1, phosphorylation at this site desensitizes eEF2K to activation by Ca2+/CaM. Phosphorylation of Ser359, a site whose modification strongly inhibits eEF2K, and Ser78, immediately next to the CaM-binding motif, are also promoted by mTORC1. The latter strongly impairs the interaction of eEF2K with CaM thereby impairing its activation [Homo sapiens]; rottlerin (unspecific inhibition) [Homo sapiens, Mus musculus]; TX-1123 (inhibits eEF2K, but also affects the activity of tyrosine kinases and exhibits mitochondrial toxicity) [Homo sapiens, Mus musculus]
Function: evolution (eukaryotic elongation factor 2 kinase (eEF2K) is a member of the small group of atypical alpha-kinases, eEF2K is not a member of the main kinase superfamily. alpha-Kinases show no sequence similarity to the main protein kinase superfamily, although they do display limited three-dimensional structural similarity) [Homo sapiens, Mus musculus]; malfunction (eEF2K-knockout mice are viable and fertile under standard vivarium conditions. mGluR-induced long-term depression (LTD), but not LTD induced by other stimuli, is impaired in eEF2K knockout mice. The memory deficits in eEF2K knock-in mice are due to sleep-related alterations. Fear-conditioning responses in mice are deficient in eEF2K activity) [Mus musculus]; malfunction (knocking down eEF2K in hippocampal neurons inhibits synaptic activity induced increases in BDNF production and decreases the stability of dendritic spines) [Homo sapiens]; metabolism (the eEF2K protein is degraded via a proteasome-dependent pathway) [Mus musculus]; metabolism (the eEF2K protein is degraded via a proteasome-dependent pathway, e.g., during normoxia in breast cancer cells or in response to inhibition of hsp90, which acts as a chaperone for eEF2K. Degradation of eEF2K requires the autophosphorylation site at Ser445, which forms part of a typical bTrCP-binding motif or phosphodegron) [Homo sapiens]; physiological function (eEF2K appears to be a non-essential gene) [Mus musculus]; physiological function (eEF2K phosphorylates and inhibits eukaryotic elongation factor 2, to slow down the elongation stage of protein synthesis, which normally consumes a great deal of energy and amino acids.. eEF2K is dependent on Ca2+ and calmodulin, and is also regulated by a plethora of other inputs, including inhibition by signalling downstream of anabolic signalling pathways such as the mammalian target of rapamycin complex 1. Enzyme eEF2K helps to protect cancer cells against nutrient starvation and is also cytoprotective in other settings, including hypoxia. Roles for eEF2K in neurological processes such as learning and memory and perhaps in depression. Regulation by phosphorylation of eukaryotic elongation factor 2 (eEF2), overview. In addition to being dependent upon Ca2+/calmodulin, eEF2K activity is also regulated by phosphorylation, which occurs at several sites downstream of various signalling pathways. eEF2K activity is negatively regulated by signalling through the mammalian target of rapamycin complex 1 (mTORC1). Consequence of increasing eEF2K activity in the brain may be to regulate the synthesis of specific proteins. Increases in eEF2K activity are important for the synthesis of Arc, an immediate-early gene involved in the trafficking of glutamate receptors and cytoskeletal rearrangement that is implicated in various types of synaptic plasticity and memory. Stimulation of metabotropic glutamate receptors (mGluRs) results in an eEF2Kdependent increase in Arc synthesis) [Homo sapiens]
Source tissue: brain [Homo sapiens, Mus musculus]
Post-translational modification: phosphoprotein (eEF2K activity is also regulated by phosphorylation. Ser366 is phosphorylated by S6 kinases, enzymes which are phosphorylated and activated by mTORC1, phosphorylation at this site desensitizes eEF2K to activation by Ca2+/CaM. Phosphorylation of Ser359, a site whose modification strongly inhibits eEF2K, and Ser78, immediately next to the CaM-binding motif, are also promoted by mTORC1. The latter strongly impairs the interaction of eEF2K with CaM thereby impairing its activation. For eEF2K stimulation, cAMP, a catabolic signal which inhibits protein synthesis, stimulates cAMP-dependent protein kinase, PKA, which phosphorylates eEF2K at Ser500. Degradation of eEF2K requires the autophosphorylation site at Ser445, which forms part of a typical bTrCP-binding motif or phosphodegron. eEF2K is also phosphorylated at several sites in response to activation of stress-stimulated MAP kinase cascades, either directly by MAPKs or by their downstream effectors. Phosphorylation of eEF2 at Thr56 impairs its binding to the ribosome. The enzyme is regulated by its phosphorylation status, overview) [Homo sapiens]; phosphoprotein (the enzyme is phosphorylated by diverse kinases with stimulating or suppressing effect, the enzyme is regulated by its phosphorylation status, overview) [Mus musculus]
Variants: generation of eEF2K knockout mice and eEF2K knock-in mice, phenotype, overview [Mus musculus]
Subunits: domain structure and regulation of eEF2K, overview [Homo sapiens]
Names used: eEF2K [Homo sapiens, Mus musculus]; eukaryotic elongation factor 2 kinase [Homo sapiens, Mus musculus]

Usui, T.; Okada, M.; Hara, Y.; Yamawaki, H. Eukaryotic elongation factor 2 kinase regulates the development of hypertension through oxidative stress-dependent vascular inflammation (2013), Am. J. Physiol. Heart Circ. Physiol., 305, H756-H768.
Organisms: Homo sapiens, Rattus norvegicus, Rattus norvegicus Wistar
Protein: EEF2K (O00418) [Homo sapiens]; Eef2k (P70531) [Rattus norvegicus, Rattus norvegicus Wistar]
Natural substrates and products: ATP + [elongation factor 2] -> ADP + [elongation factor 2] phosphate [Homo sapiens, Rattus norvegicus, Rattus norvegicus Wistar]
Cofactors: ATP [Homo sapiens, Rattus norvegicus]
Metals and ions: Ca2+ (a Ca2+/calmodulin-dependent protein kinase) [Homo sapiens, Rattus norvegicus]; Mg2+ (required) [Homo sapiens, Rattus norvegicus]
Activators (+): Calmodulin (a central mediator of Ca2+-dependent signaling, the enzyme is dependent on calmodulin) [Homo sapiens, Rattus norvegicus]
Inhibitors (-): 1-benzyl-3-cetyl-2-methylimidazolium iodide (i.e. NH125, inhibits eEF2K activity via inhibition of alpha-kinase, a catalytic domain of eEF2K) [Homo sapiens]; 1-benzyl-3-cetyl-2-methylimidazolium iodide (i.e. NH125, inhibits eEF2K activity via inhibition of alpha-kinase, a catalytic domain of eEF2K. In mesenteric artery from spontaneously hypertensive rats, the acetylcholine-induced endothelium-dependent relaxation is significantly impaired after long-term treatment with the inhibitor) [Rattus norvegicus]; 7-amino-1-cyclopropyl-3-ethyl-2,4-dioxo-1,2,3,4-tetrahydropyrido[2,3-d] pyrimidine-6-carboxamide (i.e. A-484954, a pyrido-pyrimidinedione derivative that inhibits eEF2K in an ATP-competitive but CaM-independent manner) [Homo sapiens, Rattus norvegicus]
Function: malfunction (eEF2K gene knockdown on TNF-alpha-induced inflammatory responses in HUVECs) [Homo sapiens]; malfunction (enzyme silencing with eEF2K siRNA inhibits phosphorylation of JNK and NF-kappaB p65 as well as reactive oxygen species (ROS) production by TNF-alpha. In vascular smooth muscle cells, eEF2K siRNA also inhibits VCAM-1 induction and phosphorylation of JNK and NF-kappaB by TNF-alpha. In vascular endothelial cells, siRNA against eEF2K inhibited induction of VCAM-1 and endothelial-selectin as well as monocyte adhesion by TNF-alpha. Phenotypes, overview) [Rattus norvegicus]; physiological function (eukaryotic elongation factor 2 kinase (eEF2K) prevents binding of eEF to the ribosome via phosphorylation of eEF and thus prevents further translation. The enzyme regulates the development of hypertension through oxidative stress-dependent vascular inflammation) [Homo sapiens]; physiological function (eukaryotic elongation factor 2 kinase (eEF2K) prevents binding of eEF to the ribosome via phosphorylation of eEF and thus prevents further translation. The enzyme regulates the development of hypertension through oxidative stress-dependent vascular inflammation. eEF2K protein increases in mesenteric artery from spontaneously hypertensive rats. Enzyme eEF2K mediates TNF-alpha-induced vascular inflammation via reactive oxygen species-dependent mechanism, which is at least partly responsible for the development of hypertension in spontaneously hypertensive rats) [Rattus norvegicus]
Source tissue: activity of eEF2K is selectively increased in proliferating cells [Homo sapiens, Rattus norvegicus]; U-937 cell [Homo sapiens]; umbilical vein endothelial cell [Homo sapiens]; vascular endothelial cell [Rattus norvegicus]; vascular smooth muscle cell [Rattus norvegicus]
Variants: generation of enzyme knoockout mice, silencing of the enzyme by siRNA expression [Rattus norvegicus]; knockdown of eEF2K gene by small interfering RNA (siRNA) [Homo sapiens]
Names used: eEF2K [Homo sapiens, Rattus norvegicus]; eukaryotic elongation factor 2 kinase [Homo sapiens, Rattus norvegicus]

Wang, X.; Xie, J.; da Mota, S.R.; Moore, C.E.; Proud, C.G. Regulated stability of eukaryotic elongation factor 2 kinase requires intrinsic but not ongoing activity (2015), Biochem. J., 467, 321-331.
Organisms: Homo sapiens
Protein: EEF2K (O00418)
Natural substrates and products: ATP + [elongation factor 2] -> ADP + [elongation factor 2] phosphate
Substrates and products: the enzyme performs autophosphorylation on residue Thr348
Cofactors: ATP
Metals and ions: Ca2+ (a Ca2+/calmodulin-dependent protein kinase); Mg2+ (required)
Activators (+): Calmodulin (dependent on)
Function: malfunction (kinase-dead and other activity-deficient mutants of eEF2K are stabilized, as is a mutant lacking a critical autophosphorylation site (Thr348 in eEF2K), which is thought to be required for eEF2K and other alpha-kinases to achieve their active conformations. In contrast, application of small-molecule eEF2K inhibitors does not stabilize the protein. Achieving an active conformation, rather than eEF2K activity per se, is required for its susceptibility to degradation); metabolism (eEF2K is degraded by a proteasome-dependent pathway in response to genotoxic stress requiring a phosphodegron that includes an autophosphorylation site. The enzyme is also degraded under stress like including acidosis or treatment of cells with 2-deoxyglucose not requiring a phosphodegron); physiological function (eukaryotic elongation factor 2 kinase (eEF2K) is an atypical protein kinase which negatively regulates protein synthesis, is activated under stress conditions and plays a role in cytoprotection, e.g. in cancer cells)
Source tissue: carcinoma cell
Post-translational modification: phosphoprotein (autophosphorylation site is Thr348 in eEF2K)
Application: medicine (the enzyme a possible target for therapeutic intervention in solid tumours)
Names used: eEF2K; eukaryotic elongation factor 2 kinase

Lazarus, M.; Levin, R.; Shokat, K. Discovery of new substrates of the elongation factor-2 kinase suggests a broader role in the cellular nutrient response (2017), Cell. Signal., 29, 78-83.
Organisms: Homo sapiens
Protein: EEF2K (O00418)
Natural substrates and products: ATP + [elongation factor 2] -> ADP + [elongation factor 2] phosphate; mammalian enzyme elongation factor-2 kinase (eEF2K) a requirement for threonine residues as the target of phosphorylation
Substrates and products: ATP + cortactin -> ADP + phosphorylated cortactin (i.e. SRC8, an Src substrate, phosphorylation peptide sequence is EYQGK-T-EKHAS); ATP + heat shock protein 60 -> ADP + phosphorylated heat shock protein 60 (i.e. HSPD1, phosphorylation peptide sequence is TKDGV-T-VAKSI); ATP + hematological and neurological expressed 1-like protein -> ADP + phosphorylated hematological and neurological expressed 1-like protein (i.e. HN1L, phosphorylation peptide sequence is FGSPV-T-ATSRL); ATP + heterogeneous nuclear ribonucleoprotein A1 -> ADP + phosphorylated heterogeneous nuclear ribonucleoprotein A1 (i.e. HNRNPA1, phosphorylation peptide sequence is VSRED-S-QRPGA); ATP + immunoglobulin-binding protein 1 -> ADP + phosphorylated immunoglobulin-binding protein 1 (i.e. IGBP1, phosphorylation peptide sequence is EDDEQ-T-LHRAR); ATP + microtubule-associated protein 4 -> ADP + phosphorylated microtubule-associated protein 4 (i.e. MAP4, phosphorylation peptide sequence is TEAAA-T-TRKPE); ATP + N-myc downstream-regulated gene 1 protein -> ADP + phosphorylated N-myc downstream-regulated gene 1 protein (i.e. NDRG1, phosphorylation peptide sequence is TSLDG-T-RSRSH); ATP + PEST proteolytic signal-containing nuclear protein -> ADP + phosphorylated PEST proteolytic signal-containing nuclear protein (i.e. PCNP, phosphorylation peptide sequence is AIGSQ-T-TKKAS); ATP + prothymosin alpha -> ADP + phosphorylated prothymosin alpha (i.e. PTMA, phosphorylation peptide sequence is TSSEI-T-TKDLK); ATP + SAP domain-containing ribonucleoprotein -> ADP + phosphorylated SAP domain-containing ribonucleoprotein (i.e. SARNP, phosphorylation peptide sequence is GTTED-T-EAKKR); ATP + scaffold attachment factor B2 -> ADP + phosphorylated scaffold attachment factor B2 (i.e. SAFB2, phosphorylation peptide sequence is VISVK-T-TSRSK); ATP + U4/U6 small nuclear ribonucleoprotein Prp31 -> ADP + phosphorylated U4/U6 small nuclear ribonucleoprotein Prp31 (i.e. PRP31, phosphorylation peptide sequence is ERLGL-T-EIRKQ); the enzyme performs autophosphorylation at Thr57. Additional enzyme protein substrates show a strong sequence motif consisting of acidic residues in the -2 position and basic residues in the +3 position and almost exclusively threonine as the phosphorylated residue, peptide mapping and mass spectrometry analysis, overview
Cofactors: ATP; ATPgammaS (i.e. ATP-gamma-thiophosphate)
Metals and ions: Ca2+ (required); Mg2+ (required)
Activators (+): Calmodulin (required)
Inhibitors (-): EDTA
Function: evolution (eEF2K is a calcium/calmodulin dependent kinase that belongs to the alpha kinase family, which has negligible sequence identity to the conventional protein kinase family); homology modelling of eEF2K using the structure of myosin heavy chain kinase, EC 2.7.11.7, PDB ID 3LMH. A glutamate might act as gatekeeper and makes likely hydrogen bonds to the adenine in the active site and is essential for activity in the alpha kinase family; physiological function (the phosphorylation of eEF2 through eEF2 kinase blocks translation elongation, which is thought to be critical to regulating cellular energy usage. eEF2K has a role in regulating cellular energy usage that involves multiple pathways and regulatory feedback)
Source tissue: HeLa cell
Post-translational modification: phosphoprotein (the enzyme performs autophosphorylation at Thr57)
Variants: T482A (catalytically inactive mutant)
pH optimum: 7.5 (assay at)
Temperature optimum: 22 °C (assay at room temperature)
Cloning: recombinant expression of His-tagged enzyme in Escherichia coli strain BL21 Rosetta 2
Purification: recombinant His-tagged enzyme from Escherichia coli strain BL21 Rosetta 2 by nickel affinity chromatography, ultrafiltration, cleavage of the tag with Sumo protease, and anion exchange chromatography, followed by gel filtration
Names used: eEF2 kinase; eEF2K; elongation factor-2 kinase